Plant cell cultures as heterologous bio-factories for secondary metabolite production
Plant cell cultures as heterologous bio-factories for secondary metabolite production. Tong Wu, et al. Plant Commun. 2021 Sep 13;2(5):100235. PMC8554037, F1

Simplified Scheme of secondary metabolite producing pathways in plant cellBased on their biosynthetic origins, plant secondary metabolites can be divided into three major groups: Flavonoids and allied phenolic and polyphenolic compounds, alkaloids and terpenoids. Their producing process deeply rely on shikimate pathway or MEP/MVA pathway. Abbreviations: 4CL, 4-coumaroyl-CoA lyase; PAL, phenylalanine ammonia-lyase; TAL, tyrosine ammonia-lyase; 4CL, 4-coumaroyl-CoA lyase; CHS, chalcone synthase; CHI, chalcone isomerase; F3H, flavanone 3-hydroxylase; FLS, flavonol synthase; TDC, tryptophan decarboxylase; STR strictosidine synthase; SLS, secologanin synthase. MVA, Mevalonate; MEP, Methylerythritol phosphate; IPP, Isopentenyl diphosphate; DMAPP, Dimethylallyl pyrophosphate; GPP, Geranyl diphosphate; FPP, Farnesyl diphosphate; GGPP, Geranylgeranyl diphosphate; GFPP, Geranylfarnesyl diphosphate
